Automatic matches of the figure's words to Homo sapiens gene names (unchecked): LEPR, SERPINE1, GAPDH, STAT3, JAK1, ACSBG2, CDKN1A, PPARG, PER2, PFKFB3, BOK, JUN, FOXO1, MAPK3, RELA, AKT1, MAPK1, RAC2, ASPA, PIK3R1, SIRT1

Caption: PPI networks of DEGs in brain (A) and muscle (B) growth-related pathways
Paper: Identification of key genes related to growth of largemouth bass (Micropterus salmoides) based on comprehensive transcriptome analysis. Dayan Hu, et al. Front Mol Biosci. 2024;11(NA). PMC11670207, F6
Pathway figure: Identification of key genes related to growth of largemouth bass (Micropterus salmoides) based on comprehensive transcriptome analysis
